# PLA2R1, phospholipase A2 receptor 1, 180kDa (Homo sapiens)

Lipid-related gene in the LIPID MAPS Proteome Database (LMP004318). Gene ID 22925. UniProt Q13018.

Synonyms: CLEC13C; PLA2-R; PLA2G1R; PLA2IR; PLA2R
Map Location: 2q23-q24
Summary: This gene represents a phospholipase A2 receptor. The encoded protein likely exists as both a transmembrane form and a soluble form. The transmembrane receptor may play a role in clearance of phospholipase A2, thereby inhibiting its action. Polymorphisms at this locus have been associated with susceptibility to idiopathic membranous nephropathy. Alternatively spliced transcript variants encoding different isoforms have been identified.[provided by RefSeq, Sep 2010]
Function: Receptor for secretory phospholipase A2 (sPLA2). Acts as a receptor for phosholipase sPLA2-IB/PLA2G1B but not sPLA2- IIA/PLA2G2A. Also able to bind to snake PA2-like toxins. Although its precise function remains unclear, binding of sPLA2 to its receptor participates in both positive and negative regulation of sPLA2 functions as well as clearance of sPLA2. Binding of sPLA2- IB/PLA2G1B induces various effects depending on the cell type, such as activation of the mitogen-activated protein kinase (MAPK) cascade to induce cell proliferation, the production of lipid mediators, selective release of arachidonic acid in bone marrow- derived mast cells. In neutrophils, binding of sPLA2-IB/PLA2G1B can activate p38 MAPK to stimulate elastase release and cell adhesion. May be involved in responses in proinflammatory cytokine productions during endotoxic shock. Also has endocytic properties and rapidly internalizes sPLA2 ligands, which is particularly important for the clearance of extracellular sPLA2s to protect their potent enzymatic activities. The soluble secretory phospholipase A2 receptor form is circulating and acts as a negative regulator of sPLA2 functions by blocking the biological functions of sPLA2-IB/PLA2G1B. {ECO
Ptm: The secretory phospholipase A2 receptor form may be produced by the action of metalloproteinases. It contains all extracellular domains and only lacks transmembrane and cytosolic regions. It is however unclear whether this form is produced by proteolytic cleavage as suggested by some experiments, or by alternative splicing, as in the case of isoform 2 that shares all characteristics of secretory phospholipase A2 receptor form (By similarity).
Similarity: Contains 1 fibronectin type-II domain.
Similarity: Contains 1 ricin B-type lectin domain.
Similarity: Contains 8 C-type lectin domains.
Subcellular Location: Cell membrane ; Single-pass type I membrane protein .
Subcellular Location: Isoform 2: Secreted .
Subcellular Location: Soluble secretory phospholipase A2 receptor: Secreted .
Tissue Specificity: Present in lung macrophage (at protein level). Highly expressed in kidney. Also expressed in pancreas, amnion, choriodecidua and placenta. Isoform 2 is expressed at much lower level. {ECO
KEGG pathways: Phagosome; Tuberculosis
GO function: carbohydrate binding (IEA); phospholipase binding (IPI); receptor activity (IDA)
GO process: cytokine production (IMP); negative regulation of arachidonic acid secretion (ISS); negative regulation of phospholipase A2 activity (ISS); oxidative stress-induced premature senescence (IMP); positive regulation of arachidonic acid secretion (ISS); positive regulation of DNA damage response, signal transduction by p53 class mediator (IMP); reactive oxygen species metabolic process (IDA); receptor-mediated endocytosis (IDA); replicative senescence (IMP)
GO component: cell surface (IDA); extracellular region (ISS); extracellular vesicular exosome (IDA); integral component of membrane (IEA); integral component of plasma membrane (NAS); plasma membrane (IDA); receptor complex (IDA)
Domains: C-type lectin, conserved site; C-type_lectin; C-type_lectin-like; C-type_lectin_fold; Fibronectin, type II, collagen-binding; Ricin B lectin domain